L-histidine biosynthesis in Shewanella denitrificans (strain OS217 / ATCC BAA-1090 / DSM 15013)

Class: Amino-acid biosynthesis

Sub-pathway: L-histidine from 5-phospho-alpha-D-ribose 1-diphosphate
Step 1 of 9: ATP phosphoribosyltransferase, gene hisG (Sden_1618), UniProt Q12NS4, EC 2.4.2.17
  1-(5-phospho-beta-D-ribosyl)-ATP + diphosphate = 5-phospho-alpha-D-ribose 1-diphosphate + ATP [RHEA:18473]
  Cofactors: Mg(2+)
  Regulation: Feedback inhibited by histidine.
  Location: Cytoplasm
  Function: Catalyzes the condensation of ATP and 5-phosphoribose 1-diphosphate to form N'-(5'-phosphoribosyl)-ATP (PR-ATP). Has a crucial role in the pathway because the rate of histidine biosynthesis seems to be controlled primarily by regulation of HisG enzymatic activity.
  Evidence for the pathway: by sequence model
Step 4 of 9: 1-(5-phosphoribosyl)-5-[(5-phosphoribosylamino)methylideneamino] imidazole-4-carboxamide isomerase, gene hisA (Sden_1613), UniProt Q12NS9, EC 5.3.1.16
  1-(5-phospho-beta-D-ribosyl)-5-[(5-phospho-beta-D-ribosylamino)methylideneamino]imidazole-4-carboxamide = 5-[(5-phospho-1-deoxy-D-ribulos-1-ylimino)methylamino]-1-(5-phospho-beta-D-ribosyl)imidazole-4-carboxamide [RHEA:15469]
  Location: Cytoplasm
  Evidence for the pathway: by sequence model
Step 5 of 9: Imidazole glycerol phosphate synthase subunit HisF, gene hisF (Sden_1612), UniProt Q12NT0, EC 4.3.2.10
  5-[(5-phospho-1-deoxy-D-ribulos-1-ylimino)methylamino]-1-(5-phospho-beta-D-ribosyl)imidazole-4-carboxamide + L-glutamine = D-erythro-1-(imidazol-4-yl)glycerol 3-phosphate + 5-amino-1-(5-phospho-beta-D-ribosyl)imidazole-4-carboxamide + L-glutamate + H(+) [RHEA:24793]
  Location: Cytoplasm
  Evidence for the pathway: by sequence model
